Organism: Streptococcus pneumoniae TIGR4
Source: RegPrecise 3
Regulator type: RNA regulatory element
Size: 15 genes in 4 operons
Method: comparative genomics reconstruction; positions are relative to the first gene's start codon

Regulated operons:
Operon thiD
  Element: AAACAACCACTAGGG... at -183 (score 59)
  thiD (SP_0726): Phosphomethylpyrimidine kinase (EC 2.7.4.7)
Operon COG0011-thiX-thiY-thiZ
  Element: ACATATAATATATGG... at -174 (score 47.8)
  COG0011 (SP_2199): Cytoplasmic thiamin-binding component of thiamin ABC transporter, COG0011 family
  thiX (SP_2198): Thiamin ABC transporter, transmembrane component
  thiY (SP_2197): Thiamin ABC transporter, substrate-binding component
  thiZ (SP_2196): Thiamin ABC transporter, ATPase component
Operon ykoE-ykoD-ykoC-tenA-thiW-thiM-thiE
  Element: AAAGACATTTGGGGT... at -349 (score 67.7)
  ykoE (SP_0719): Substrate-specific component YkoE of thiamin-regulated ECF transporter for HydroxyMethylPyrimidine
  ykoD (SP_0720): Duplicated ATPase component YkoD of energizing module of thiamin-regulated ECF transporter for HydroxyMethylPyrimidine
  ykoC (SP_0721): Transmembrane component YkoC of energizing module of thiamin-regulated ECF transporter for HydroxyMethylPyrimidine
  tenA (SP_0722): Thiaminase II (EC 3.5.99.2)
  thiW (SP_0723): Substrate-specific component ThiW of predicted thiazole ECF transporter
  thiM (SP_0724): Hydroxyethylthiazole kinase (EC 2.7.1.50)
  thiE (SP_0725): Thiamin-phosphate pyrophosphorylase (EC 2.5.1.3)
Operon tenA-thiM-thiE
  Element: AGAGACATTTGGGGT... at -302 (score 68.2)
  tenA (SP_0716): Thiaminase II (EC 3.5.99.2)
  thiM (SP_0717): Hydroxyethylthiazole kinase (EC 2.7.1.50)
  thiE (SP_0718): Thiamin-phosphate pyrophosphorylase (EC 2.5.1.3)

Regulon: TPP regulon
Biological process: Thiamine biosynthesis
Effector: Thiamine pyrophosphate
Regulator family: RF00059
Regulog: TPP - Streptococcaceae
